Protein: Crebbp (CREB binding protein)
Species: Mus musculus
Database: PhosphoSitePlus regulatory sites
Protein type: ACETYLTRANSFERASE; Acetyltransferase; DNA-binding; EC 2.3.1.48; Motility/polarity/chemotaxis; Nuclear receptor co-regulator; Transcription, coactivator/corepressor
UniProt: P45481

Modified sites with a known effect (12):
- S301 phosphorylation: PQLASKQsMVNSLPA | process: transcription, induced | PMID 11970865
- S436 phosphorylation: CLPLKNAsDKRNQQT | function: molecular association, regulation | process: cell differentiation, altered; transcription, induced; transcription, altered; cell growth, altered | protein binding: CREB (disrupted) | PMID 11463380; 16908541; 20152182
- R600 methylation: EHVTQDLrSHLVHKL | domain KIX | function: molecular association, regulation | protein binding: CREB (disrupted) | PMID 11701890
- R624 methylation: PAALKDRrMENLVAY | domain KIX | function: molecular association, regulation | protein binding: CREB (disrupted) | PMID 11701890
- K999 sumoylation: DVPMLEMkTEVQTDD | function: molecular association, regulation | process: transcription, inhibited | protein binding: DAXX (induced); HDAC2 (induced) | PMID 16287980
- K1034 sumoylation: LQGSSQVkEETDTTE | function: molecular association, regulation | process: transcription, inhibited | protein binding: DAXX (induced); HDAC2 (induced) | PMID 16287980
- K1057 sumoylation: EEKKPEVkVEAKEEE | function: molecular association, regulation | process: transcription, inhibited | protein binding: DAXX (induced); HDAC2 (induced) | PMID 16287980
- Y1126 phosphorylation: QLLGIPDyFDIVKNP | domain Bromodomain | process: cell differentiation, induced; signaling pathway regulation | note: regulates T-cell responses to infection, cytokine signaling pathway | PMID 30573679
- K1596 acetylation: KNNKKTNkNKSSISR | domain HAT_KAT11 | function: acetylation | note: autoacetylation of CBP K1596 (autoregulatory loop (AL) of CBP) has a negative regulatory effect on acetylation of H3K27 | PMID 28630323
- T1872 phosphorylation: LMRRRMAtMNTRNVP | process: transcription, induced | PMID 17166829
- S2015 phosphorylation: QVSGPVMsSMPPGQW | domain Creb_binding | process: transcription, induced | PMID 15006641
- K2103 ubiquitylation: QLMAAFIkQRTAKYV | domain Creb_binding | function: protein degradation; acetylation | note: regulates histone acetylation | PMID 28611184
